Pathway figure: MinePath: Mining for Phenotype Differential Sub-paths in Molecular Pathways
Paper: MinePath: Mining for Phenotype Differential Sub-paths in Molecular Pathways. Lefteris Koumakis, et al. PLoS Comput Biol. 2016 Nov;12(11):e1005187. PMC5104320, Fig 4
Possible Homo sapiens genes, matched automatically to the figure's text: BTC, EGFR, GRB2, HBEGF, MTOR, GAB1, EIF4EBP1, NRG1, AKT3, PIK3R5, ERBB3, NRG2, CDKN1B

Caption: Edges colored in red indicate regulatory relations functional for the ER- phenotype, green for the ER+ phenotype, and black for relations that are functional for both phenotypes.
